Organism: Rattus norvegicus
Source: PhosphoSitePlus kinase-substrate dataset
Notation: residue and position, then seven residues on each side, with modifiable residues in lower case

Substrates (2):
- Srsf5 (serine and arginine rich splicing factor 5): S86 GRGRGRYsDRFSSRR (in vitro, human kinase); S86 GRGRGRYsDRFSSRR (in vivo)
- Rps6 (ribosomal protein S6): S235 IAKRRRLssLRAsts (in vivo); S236 AKRRRLssLRAstsK (in vivo)

Kinase: Akt2 (AKT serine/threonine kinase 2)
